# NanR (SiaQ) regulon

Organism: Vibrio shilonii AK1
Source: RegPrecise 3
Regulator type: Transcription factor
Regulation mode: repressor
Size: 5 genes in 1 operons
Method: comparative genomics reconstruction; positions are relative to the first gene's start codon

Regulated operons:
Operon siaP-siaS-siaT-nanA-nanR
  Site: TTTGAAAATAATCTTCACG at -115 (score 6)
  siaP (VSAK1_18299): TRAP-type transport system, periplasmic component, predicted N-acetylneuraminate-binding protein
  siaS (VSAK1_18304): TRAP-type transport system, small permease component, predicted N-acetylneuraminate transporter
  siaT (VSAK1_18309): TRAP-type transport system, large permease component, predicted N-acetylneuraminate transporter
  nanA (VSAK1_18314): N-acetylneuraminate lyase (EC 4.1.3.3)
  nanR (VSAK1_18319): Sialic acid utilization regulator, RpiR family

Biological process: Sialic acid utilization
Effector: N-acetylmannosamine-6-phosphate
Regulator family: RpiR
Regulator locus tag: VSAK1_18319
Regulog: NanR (SiaQ) - Vibrionales
